Organism: Homo sapiens

Regulation collected from pathway and interaction resources:
- ACE2 (Angiotensin-converting enzyme 2) acts on [this gene product] [BioGRID, CellTalkDB, HINT, IntAct; PMID 36057605, 32132184, 33737693, 34189428, 34433803, 37684251, 888800000006]
- HIF1A (Hypoxia-inducible factor 1-alpha) regulates transcription of [this gene product] [HTRIdb; PMID 19828020]
- HNF1A (Hepatocyte nuclear factor 1-alpha) induces transcription of [this gene product] [ExTRI, NTNU.Curated; PMID 24121511]
- HNF4A (Hepatocyte nuclear factor 4-alpha) induces transcription of [this gene product] [ARACNe-GTEx, ExTRI, NTNU.Curated, PAZAR, DoRothEA confidence D; PMID 24121511]
- SOX9 (Transcription factor SOX-9) represses transcription of [this gene product] [ExTRI, NTNU.Curated; PMID 24121511]
- Transcription factors without a cited paper, each regulates transcription of [this gene product]: E2F1 [PAZAR, RegNetwork, TRED, DoRothEA confidence A]

Intercellular roles and location: cell surface, intracellular, plasma membrane, receptor, transmembrane, transporter

Target: SLC6A19
Identifier: Q695T7
Protein name: Sodium-dependent neutral amino acid transporter B(0)AT1